Small GTPases of the Ras superfamily regulate intestinal epithelial homeostasis and barrier function via common and unique mechanisms
Small GTPases of the Ras superfamily regulate intestinal epithelial homeostasis and barrier function via common and unique mechanisms. Alí Francisco Citalán-Madrid, et al. Tissue Barriers. 2013 Dec 1;1(5):e26938. PMC3942330

Figure 3. RhoA-mediated signaling pathways regulating intestinal epithelial homeostasis. Cartoon depicting molecular mechanisms employed by RhoA to control intestinal epithelial barrier integrity. Arrows indicate activation and lines with bars inhibition. Each color represents a separate pathway. Question marks indicate known outcomes by yet undefined mechanisms. For details see text.

Candidate Homo sapiens genes, from OCR of the figure and alias matching: CXCL12, CXCR4, RHOA, ROCK2, ROCK1, CASP3, ARHGEF11
